Possible Homo sapiens genes, matched automatically to the figure's text: ABCD1, RPE, TKT, RASA1, TAAR1

Caption: The ribulose monophosphate pathway (RuMP) implemented in C. glutamicum. (A) Δrpe and (B) Δrpi concepts for methanol-dependent complementation of two metabolic cut-offs of the pentose phosphate pathway in C. glutamicum, respectively. Substrates in grey boxes: MeOH, methanol; metabolites in black boxes: E4P, erythrose 4-phosphate; F6P, fructose 6-phosphate; FA, formaldehyde; GAP, glyceraldehyde 3-phosphate; Hu6P, hexulose 6-phosphate; R5P, ribose 5-phosphate; Ru5P, ribulose 5-phosphate; S7P, sedoheptulose 7-phosphate; Xul, xylulose; Xu5P, xylulose 5-phosphate; interconnected pathways, violet boxes: PPP, pentose phosphate pathway; native or homologous overexpression of genes in orange circles: rpe, ribulose 5-phosphate epimerase; rpi, ribose 5-phosphate isomerase; tal, transaldolase; tkt, transketolase; xylA, xylose isomerase; xylB, xylulokinase; heterologous overexpression of xylA gene (xylose isomerase) from X. campestris in green circle; heterologous overexpression of RuMP pathway genes from B. subtilis in blue circles: hxlA, 3-hexulose 6-phosphate synthase; hxlB, 6-phospho 3-hexulose isomerase; heterologous overexpression of mdh gene (methanol dehydrogenase) from B. methanolicus in pink circle; red arrows, knocked out reactions; green arrows, complementing reactions.
Paper: Methanol-Essential Growth of Corynebacterium glutamicum: Adaptive Laboratory Evolution Overcomes Limitation due to Methanethiol Assimilation Pathway. Guido Hennig, et al. Int J Mol Sci. 2020 May;21(10):3617. PMC7279501, F1
Pathway figure: Ribulose monophosphate pathway (RuMP) implemented in C
